Organism: Picea abies (Norway spruce) (Picea excelsa)

Member: Carene synthase, chloroplastic, gene JF67, UniProt Q84SM8, EC 4.2.3.107
  (2E)-geranyl diphosphate = (+)-car-3-ene + diphosphate [RHEA:32539] PMID:12602896
  Cofactors: Mg(2+), Mn(2+)
  Location: Plastid, chloroplast
Member: Bifunctional isopimaradiene synthase, chloroplastic, gene TPS-ISO, UniProt Q675L5, EC 4.2.3.44, 5.5.1.12
  (2E,6E,10E)-geranylgeranyl diphosphate = (+)-copalyl diphosphate [RHEA:24316] PMID:15310829
  (+)-copalyl diphosphate = isopimara-7,15-diene + diphosphate [RHEA:26128] PMID:15310829
  Cofactors: Mg(2+)
  Location: Plastid, chloroplast
Member: Bifunctional levopimaradiene synthase, chloroplastic, gene TPS-LAS, UniProt Q675L4, EC 4.2.3.32, 5.5.1.12
  (2E,6E,10E)-geranylgeranyl diphosphate = (+)-copalyl diphosphate [RHEA:24316]
  (+)-copalyl diphosphate = abieta-8(14),12-diene + diphosphate [RHEA:25548]
  Cofactors: Mg(2+)
  Location: Plastid, chloroplast
  Function: Involved in defensive oleoresin formation in conifers in response to insect attack or other injury (By similarity). Involved in diterpene (C20) olefins biosynthesis. Bifunctional enzyme that catalyzes two sequential cyclizations of geranylgeranyl diphosphate (GGPP) to levopimaradiene. Levopimaradiene is the major products of the enzyme followed by abietadiene, neoabietadiene and palustradiene.
Member: Longifolene synthase, gene TPS-Lon, UniProt Q675L0, EC 4.2.3.58
  (2E,6E)-farnesyl diphosphate = longifolene + diphosphate [RHEA:25464] PMID:15310829
  Cofactors: Mg(2+), Mn(2+)
  Location: Cytoplasm
  Function: Involved in defensive oleoresin formation in conifers in response to insect attack or other injury. Involved in sesquiterpene (C15) olefins biosynthesis. Produces mainly longifolene, but also multiple minor products including alpha-longipinene, alpha-longicyclene, E-beta-farnesene, longiborneol, cyclosativene, beta-longipinene, and 12 other sesquiterpenes when used with farnesyl diphosphate (FPP) as substrate.
  Evidence for the pathway: experimental (PMID:15310829)

Pathway: oleoresin biosynthesis (terpene metabolism) in Picea abies (Norway spruce) (Picea excelsa).
